An overview of arginine/nitric oxide pathway
L-Arginine/Nitric Oxide Pathway Is Altered in Colorectal Cancer and Can Be Modulated by Novel Derivatives from Oxicam Class of Non-Steroidal Anti-Inflammatory Drugs. Małgorzata Krzystek-Korpacka, et al. Cancers (Basel). 2020 Sep;12(9):2594. PMC7564351, F1

An overview of arginine/nitric oxide pathway. Metabolites are written in a straight script and enzymes in italics. Pathway components not determined in current study are marked in gray. Red color was used for inhibitory effects and a dashed line indicates weak impact. ADMA, asymmetric dimethylarginine; ARG, arginase; CATs, cationic amino acid transporter; DMA, dimethylamine; DDAH, dimethylarginine dimethylaminohydrolase; NOS, nitric oxide synthase; PM, plasma membrane; PRMT, protein methyltransferase.

Candidate Homo sapiens genes, from OCR of the figure and alias matching: DDAH1, PIMREG
